Kdm3a (MGI:MGI:98847)
Organism: Mus musculus
Type: Gene Ontology causal activity model

Annotated activities:
- Kdm3a has chromatin binding [direct assay: PMID 17943087]
- Kdm3a has histone H3K9 demethylase activity [mutant phenotype: PMID 17938240, PMID 17991879]
- Kdm3a has molecular_function / histone H3K9 demethylase activity; occurs in spermatid [mutant phenotype: PMID 17943087]
- Kdm3a acts causally upstream of or within spermatid nucleus elongation (occurs in spermatid) [mutant phenotype: PMID 17943087]
- Kdm3a acts causally upstream of or within positive regulation of transcription by RNA polymerase II [direct assay: PMID 17991879]
- Kdm3a acts causally upstream of or within regulation of stem cell population maintenance [genetic interaction: PMID 17938240]
- Kdm3a acts causally upstream of or within regulation of gene expression [mutant phenotype: PMID 17938240]
- Kdm3a acts causally upstream of or within spermatogenesis [mutant phenotype: PMID 17943087]
- Kdm3a acts causally upstream of or within regulation of stem cell differentiation [mutant phenotype: PMID 17938240]
- Kdm3a acts causally upstream of or within cellular response to leukemia inhibitory factor [expression pattern: PMID 20439489]
- Kdm3a has protein binding; input Myocd [physical interaction: PMID 17991879]
- Kdm3a has protein binding; input Mrtfb [physical interaction: PMID 17991879]
- Kdm3a has protein binding; input Mrtfa [physical interaction: PMID 17991879]
- Kdm3a has transcription coregulator activity [direct assay: PMID 17991879]
Other statements:
- Kdm3a (located in cytoplasm (part of Sertoli cell; part of seminiferous tubule)) [direct assay: PMID 17943087]
- Kdm3a (located in cytoplasm (part of spermatid; part of seminiferous tubule)) [direct assay: PMID 17943087]
- Kdm3a (located in nucleus (part of seminiferous tubule; part of spermatid)) [direct assay: PMID 17943087]
- Kdm3a (located in nucleus) [direct assay: PMID 17599069]